thioviridamide biosynthetic gene cluster from Streptomyces olivoviridis (MIBiG BGC0001803)

Organism: Streptomyces olivoviridis (NCBI taxon 67338)
Biosynthetic class: ribosomal, RiPP
Locus: AB819757.1
Annotation: completeness unknown, quality questionable, entry retired (Duplicate of BGC0000625).

Compounds
- thioviridamide: C56H93N14O10S7+, 1345.5239 Da; SMILES CCC(C)C1NC(=O)C(CS\C=C/NC(=O)C(NC(=O)C(CC(C)C)NC(=O)C(C)NC1=O)C(O)C1=CN(C)C=[N+]1C)NC(=O)C(C)NC(=S)C(C)NC(=S)C(C)NC(=S)C(C)NC(=S)C(CCSC)NC(=S)C(NC(=O)C(C)(O)CC(C)=O)C(C)C; bioactivity: cytotoxic

Genes, in cluster order
- BAN83914.1: DNA polymerase III subunit delta'
- BAN83915.1: protease. predicted role: biosynthetic, additional; domains PF00561
- tvaA (BAN83916.1): thioviridamide precursor peptide. domain order PKS_Docking_Cterm
- tvaB (BAN83917.1): putative SARP family regulator. predicted role: regulatory
- tvaC (BAN83918.1): hypothetical protein
- tvaD (BAN83919.1): hypothetical protein
- tvaE (BAN83920.1): hypothetical protein
- tvaF (BAN83921.1): putative flavoprotein decarboxylase. predicted role: biosynthetic, additional; domains Flavoprotein
- tvaG (BAN83922.1): putative methyltransferase
- tvaH (BAN83923.1): hypothetical protein. predicted role: biosynthetic; domains YcaO
- tvaI (BAN83924.1): TfuA-like core domain-containing protein. predicted role: biosynthetic; domains TfuA
- tvaJ (BAN83925.1): putative phytanoyl-CoA dioxygenase family protein
- tvaK (BAN83926.1): putative protease
- tvaL (BAN83927.1): hypothetical protein
- tvaM (BAN83928.1): putative regulatory protein
- tvaN (BAN83929.1): putative LuxR family transcriptional regulator. predicted role: regulatory
- tvaO (BAN83930.1): hypothetical protein
- BAN83931.1: putative AfsR family transcriptional regulator. predicted role: regulatory
- BAN83932.1: DNA polymerase I

References: PMID 28968491

See also: BGC0000625